MNXR165147: reaction in the MetaNetX namespace

Reaction: 3 a reduced flavin + 3 O2 + 3-Methylbutyraldehyde oxime = 3 an oxidized flavin + 1-Cyano-2-hydroxymethylprop-1-ene-3-ol + 5 H2O
Not balanced or not checked.
Compounds:
- a reduced flavin (MNXM728238; chebi:62787), C12H11N4O2*, charge 0, SMILES [*]N1C2=CC(C)=C(C)C=C2NC2=C1NC(=O)NC2=O
- O2 (MNXM735438; chebi:15379), O2, charge 0, SMILES O=O
- 3-Methylbutyraldehyde oxime (MNXM8119; chebi:80990), C5H11NO, charge 0, SMILES CC(C)C/C=N/O
- an oxidized flavin (MNXM729100; chebi:60531), C12H8N4O2*, charge -1, SMILES [*]N1C2=CC(C)=C(C)C=C2N=C2C(=O)[N-]C(=O)N=C21
- 1-Cyano-2-hydroxymethylprop-1-ene-3-ol (MNXM819525; chebi:228958), C5H7NO2, charge 0, SMILES N#CC=C(CO)CO
- H2O (WATER; mnx:WATER), H2O, charge 0, SMILES [H]O[H]
EC numbers: 1.14.14.M44

The same reaction in each source database:
- MetaCyc RXN-20911: (E)-3-methylbutanal oxime + 3 dioxygen + 3 a reduced [NADPH-hemoprotein reductase] => 4-hydroxy-3-(hydroxymethyl)-2-butenenitrile + 5 H2O + 3 an oxidized [NADPH-hemoprotein reductase]
